3-geranyl-4-hydroxy-5-(3'-methyl-2'-butenyl)benzoic acid
Rattus norvegicus, Comparative Toxicogenomics Database, MeSH C401930

Effects on cell and tissue processes:
- 3-geranyl-4-hydroxy-5-(3'-methyl-2'-butenyl)benzoic acid inhibits the reaction [Streptozocin results in decreased swimming behavior] (PMID 34352274)
